# ATP:5-fluorodeoxyuridine-monophosphate phosphotransferase
KEGG reaction R11892

[Equation]
ATP + 5-Fluorodeoxyuridine monophosphate <=> ADP + 5-Fluorodeoxyuridine diphosphate

[Compounds]
ATP (C00002, C10H16N5O13P3)
ADP (C00008, C10H15N5O10P2)
5-Fluorodeoxyuridine monophosphate (C04242, C9H12FN2O8P)
5-Fluorodeoxyuridine diphosphate (C21750, C9H13FN2O11P2)

[Substrate-product pairs]
ATP / ADP (RC00002)
5-Fluorodeoxyuridine monophosphate / 5-Fluorodeoxyuridine diphosphate (RC00002)

[Pathways]
Drug metabolism - other enzymes (map00983)

[Enzymes]
UMP/CMP kinase (EC 2.7.4.14)

[Orthologs]
UMP-CMP kinase (CMPK1, UMPK, K13800): human CMPK1; budding yeast URA6; Arabidopsis AT3G60180, AT4G25280, PYR6
